TTYH2: innate immunity interactions
Curated in InnateDB. Organism: Homo sapiens.

- IKBKG interacts with TTYH2 (physical association). protein array, PMID 20098747